Pathway figure: Melatonin synthesis by pinealocytes
Paper: Smith-Magenis Syndrome: Molecular Basis of a Genetic-Driven Melatonin Circadian Secretion Disorder. Alice Poisson, et al. Int J Mol Sci. 2019 Jul;20(14):3533. PMC6679101, F2
Text mining of the figure suggests these Homo sapiens genes: MT1A, MT1B, MT1E, MT1F, MT1G, MT1H, MT1JP, MT1M, MT1L, MT1X, MTNR1A, ALG1, MT1IP, SRI, SCN10A, SCN11A, SCN1A, SCN2A, SCN3A, SCN4A, SCN5A, SCN8A, SCN9A, SCN1B, SCN2B, SCN3B, SCN4B, DESI1, SLC35G1, TNFSF14, CORD1

Caption: Melatonin synthesis by pinealocytes. The activation of the suprachiasmatic nuclei (SCN) in light conditions inhibits the periventricular nucleus (PVN) and melatonin production. In the absence of light, the PVN is activated and triggers melatonin production through its projections. The dotted line represents the retrocontrol pathway.
